# 2-heptyl-3-hydroxy-4(1H)-quinolone synthase
KEGG ortholog K29171
Symbol: aqdB
EC: 1.14.13.182

## Reactions catalysed
  2-Heptyl-4(1H)-quinolone + NADH + H+ + Oxygen <=> 2-Heptyl-3-hydroxy-quinolone + NAD+ + H2O (R10467)

## Pathways
  Phenazine biosynthesis (map00405)
  Metabolic pathways (map01100)
  Biosynthesis of secondary metabolites (map01110)

## Modules
  PQS (Pseudomonas quinolone signal) degradation, HHQ => PQS => anthranilate (M01066)

## Functional classification
  Enzymes > 1. Oxidoreductases > 1.14  Acting on paired donors, with incorporation or reduction of molecular oxygen > 1.14.13  With NADH or NADPH as one donor, and incorporation of one atom of oxygen into the other donor > 1.14.13.182  2-heptyl-3-hydroxy-4(1H)-quinolone synthase

## Cross-references
  COG: COG0654
  GO: 0102164

## References
  Birmes FS et al. Mycobacterium abscessus subsp. abscessus Is Capable of Degrading Pseudomonas  aeruginosa Quinolone Signals. Front Microbiol 8:339 (2017) doi:10.3389/fmicb.2017.00339
  Muller C et al. Rhodococcus erythropolis BG43 Genes Mediating Pseudomonas aeruginosa Quinolone Signal Degradation and Virulence Factor Attenuation. Appl Environ Microbiol 81:7720-9 (2015) doi:10.1128/AEM.02145-15
